The Channel-forming Syringomycin (Syringomycin) Family (TC 1.D.2)

Transporter Classification Database family. Class 1: Channels/Pores; subclass 1.D: Non-Ribosomally Synthesized Channels.

Syringomycin is an amphipathic, cyclic lipodepsipeptide which inserts to biological and artificial lipid bilayers to form cation (K+, H+, Ca2+) permeable channels. Monomers aggregate to form a voltage-dependent pore complex which may possibly be a homohexamer. The channel may catalyze K+: H+ antiport under certain conditions. It is produced by the plant pathogen, Pseudomonas syringae and targets host plants, inducing necrosis. The channel radius is about 1 nm, sufficient to allow the release of nutrients from the plant cell which then can be used by the bacteria. In animals, the pore-forming activity of syringomycins renders it hemolytic.

Syringomycin is produced on a multienzyme complex by a thiotemplate mechanism as originally described for peptide antibiotics produced by Bacillus, Streptomyces and filamentous fungi. It contains D-amino acids and other non-proteinogenic amino acids. Threonine is the precursor for both 2,3-dehydroaminobutyrate and 4-chlorothreonine, while aspartate is modified to give 2,4-diaminobutyrate and 3-hydroxyaspartate. The 3-hydroxy fatty acid tail is derived from hydroxyalkanoates.

The generalized transport reaction catalyzed by syringomycin is: cations (in) cations (out)